Glycolysis in Cupriavidus necator (strain ATCC 17699 / DSM 428 / KCTC 22496 / NCIMB 10442 / H16 / Stanier 337) (Ralstonia eutropha)

Class: Carbohydrate degradation

Sub-pathway: D-glyceraldehyde 3-phosphate and glycerone phosphate from D-glucose
Step 4 of 4: Fructose-bisphosphate aldolase, chromosomal, gene cbbAC (H16_B1384), UniProt Q59100, EC 4.1.2.13
  beta-D-fructose 1,6-bisphosphate = D-glyceraldehyde 3-phosphate + dihydroxyacetone phosphate [RHEA:14729]
  Cofactors: Zn(2+)
Step 4 of 4: Fructose-bisphosphate aldolase, plasmid, gene cbbAP (PHG416), UniProt Q59101, EC 4.1.2.13
  beta-D-fructose 1,6-bisphosphate = D-glyceraldehyde 3-phosphate + dihydroxyacetone phosphate [RHEA:14729]
  Cofactors: Zn(2+)
  Function: Catalyzes the aldol condensation of dihydroxyacetone phosphate (DHAP or glycerone-phosphate) with glyceraldehyde 3-phosphate (G3P) to form fructose 1,6-bisphosphate (FBP) in gluconeogenesis and the reverse reaction in glycolysis.

Sub-pathway: D-glyceraldehyde 3-phosphate from glycerone phosphate
Step 1 of 1: Triosephosphate isomerase, gene tpiA (H16_A1047), UniProt Q0KCT2, EC 5.3.1.1
  D-glyceraldehyde 3-phosphate = dihydroxyacetone phosphate [RHEA:18585]
  Location: Cytoplasm
  Evidence for the pathway: by sequence model

Sub-pathway: pyruvate from D-glyceraldehyde 3-phosphate
Step 3 of 5: 2,3-bisphosphoglycerate-dependent phosphoglycerate mutase, gene gpmA (H16_A0332), UniProt Q0KET8, EC 5.4.2.11
  (2R)-2-phosphoglycerate = (2R)-3-phosphoglycerate [RHEA:15901]
  Function: Catalyzes the interconversion of 2-phosphoglycerate and 3-phosphoglycerate.
  Evidence for the pathway: by sequence model
Step 4 of 5: Enolase, gene eno (H16_A1188), UniProt Q0KCE2, EC 4.2.1.11
  (2R)-2-phosphoglycerate = phosphoenolpyruvate + H2O [RHEA:10164]
  Cofactors: Mg(2+)
  Location: Cytoplasm. Secreted. Cell surface
  Evidence for the pathway: by sequence model
